Relations of Homo sapiens LINC01173 in Comparative Toxicogenomics Database, through Pathway Commons

LINC01173 is affected by benzo[a]pyrene [PMID 30157460].